Lipointoxication impacts crucial cellular processes
Glued in lipids: Lipointoxication in cystic fibrosis. Clarisse Vandebrouck, et al. EBioMedicine. 2020 Nov;61:103038. PMC7648119, F4

Lipointoxication impacts crucial cellular processes. The impacts of lipointoxication on several crucial cellular processes have been demonstrated (and are conserved) in many cell types, including bronchial epithelial cells. By perturbating the overall membrane organization (), an SFA/UFA imbalance within PL results in the induction of stress pathways (Unfolded Protein Response (UPR) and MAPK pathway), altered protein folding, depletion of calcium stores and impaired vesicular budding in the ER. Later in the secretory pathway, lipointoxication is also associated with reduced vesicle formation at the Golgi level. Overall, these alterations result in a global disruption of the secretory and of the trafficking of plasma-membrane protein to their final destination. If sustained, lipotoxicty ultimately leads to cell death (apoptosis). Perturbed SFA/UFA balance has also been associated to an increased release of cytokines, including the pro-inflammatory chemokine IL8. See text for details.

Automatic matches of the figure's words to Homo sapiens gene names (unchecked): MAPK14, MAPK3, MAPK8, MAPK11, MAPK13, MAPK12, MAPK1, MAPK9, MAPK10
